Organism: Pseudomonas fluorescens (strain SBW25)

Sub-pathway: L-glutamate and succinate from L-arginine
Step 2 of 5: N-succinylarginine dihydrolase, gene astB (PFLU_4753), UniProt C3JXY6, EC 3.5.3.23
  N(2)-succinyl-L-arginine + 2 H2O + 2 H(+) = N(2)-succinyl-L-ornithine + 2 NH4(+) + CO2 [RHEA:19533]
  Evidence for the pathway: by sequence model
Step 4 of 5: N-succinylglutamate 5-semialdehyde dehydrogenase, gene astD (PFLU_4754), UniProt C3JXY7, EC 1.2.1.71
  N-succinyl-L-glutamate 5-semialdehyde + NAD(+) + H2O = N-succinyl-L-glutamate + NADH + 2 H(+) [RHEA:10812]
  Function: Catalyzes the NAD-dependent reduction of succinylglutamate semialdehyde into succinylglutamate.
  Evidence for the pathway: by sequence model
Step 5 of 5: Succinylglutamate desuccinylase, gene astE (PFLU_4751), UniProt C3JXY4, EC 3.5.1.96
  N-succinyl-L-glutamate + H2O = L-glutamate + succinate [RHEA:15169]
  Cofactors: Zn(2+)
  Function: Transforms N(2)-succinylglutamate into succinate and glutamate.
  Evidence for the pathway: by sequence model

Pathway: L-arginine degradation via AST pathway (amino-acid degradation) in Pseudomonas fluorescens (strain SBW25).
